L-Phenylalanine <=> Cathinone
KEGG reaction R08463

Equation:
L-Phenylalanine <=> Cathinone

Compounds:
- L-Phenylalanine (C00079, C9H11NO2)
- Cathinone (C08301, C9H11NO)

Comment:
- two-step reaction (see R09088+R09089)
